Sarin
Sus scrofa, Comparative Toxicogenomics Database, MeSH D012524

Sarin results in decreased activity of protein:
- ACHE (PMID 16021679)

Interactions in context:
- asoxime chloride inhibits the reaction [Sarin results in decreased activity of ACHE protein] (PMID 16021679, 19428926, 20156534)
- N,N'-monomethylenebis(pyridiniumaldoxime) inhibits the reaction [Sarin results in decreased activity of ACHE protein] (PMID 20888357)
- Obidoxime Chloride inhibits the reaction [Sarin results in decreased activity of ACHE protein] (PMID 19428926, 20156534, 22230262)
